EC 1.14.14.145, abietadienol hydroxylase (SABIO-RK enzyme)
Other names: CYP720B1; abietadienol,NADPH:oxygen oxidoreductase (18-hydroxylating); PtAO
Class: Oxidoreductases > Acting on paired donors with incorporation of molecular oxygen > With reduced flavin or flavoprotein as one donor, and incorporation of one atom of oxygen

Reactions measured:
- H+ + NADPH + O2 + Abietadienol <-> 2 H2O + NADP+ + Abietadienal
- H+ + NADPH + O2 + Dehydroabietadienol <-> 2 H2O + NADP+ + Dehydroabietadienal
- H+ + NADPH + O2 + Isopimara-7,15-dienol <-> 2 H2O + NADP+ + Isopimara-7,15-dienal
- H+ + NADPH + O2 + Levopimaradienol <-> 2 H2O + NADP+ + Levopimaradienal
- H+ + NADPH + O2 + Abietadienal <-> 2 H2O + NADP+ + Abietate
- H+ + NADPH + O2 + Dehydroabietadienal <-> 2 H2O + NADP+ + Dehydroabietic acid
- H+ + NADPH + O2 + Isopimara-7,15-dienal <-> 2 H2O + NADP+ + Isopimaric acid